tRNA(Lys)
Type: small molecule
Organism: Homo sapiens
Identifier: CHEBI:29185

Targets:
tRNA(Lys) (small molecule) up-regulates the quantity of Lys-tRNA(Lys) (small molecule) as its precursor. PMID 28271488